(R)-3-(Tetradecanoyloxy)tetradecanoic acid
KEGG compound C22000
Also called: (R)-3-(Myristoyloxy)myristic acid

Properties:
* Formula: C28H54O4
* Exact mass: 454.4022
* Mol weight: 454.726

Reactions:
* KDO2-lipid A + H2O <=> 3'-O-Deacylated KDO2-lipid A + (R)-3-(Tetradecanoyloxy)tetradecanoic acid (R12196, EC 3.1.1.-)

Cross-references:
* PubChem: 384585061
